# calcium-binding protein 1/2/4/5
KEGG ortholog K23531
Symbol: CABP1_2_4_5

## Diseases
Deafness, autosomal recessive (H00605)
Congenital stationary night blindness (H00787)
Cone-rod synaptic disorder (H02469)

## Functional classification
KEGG Orthology (KO) > Brite Hierarchies > Protein families: genetic information processing > Membrane trafficking
KEGG Orthology (KO) > Brite Hierarchies > Protein families: signaling and cellular processes > Domain-containing proteins not elsewhere classified
Membrane trafficking > Exocytosis > Calcium ion-dependent exocytosis > Others
Domain-containing proteins not elsewhere classified > EF-hand domain-containing proteins > Calcium binding proteins

## Genes in model organisms
Homo sapiens (human): CABP2, CABP5, CABP4, CABP1
Mus musculus (house mouse): Cabp5, Cabp2, Cabp1, Cabp4
Rattus norvegicus (rat): Cabp1, Cabp5, Cabp4, Cabp2
Danio rerio (zebrafish): si:cabz01076231.1, cabp5a, cabp1b, cabp1a, cabp5b, cabp2a, cabp4

## References
Yamaguchi K et al. Calbrain, a novel two EF-hand calcium-binding protein that suppresses Ca2+/calmodulin-dependent protein kinase II activity in the brain. J Biol Chem 274:3610-6 (1999) PMID:9920909
